tyrR regulon
Escherichia coli str. K-12 substr. MG1655, Abasy Atlas

Regulator gene: b1323, DNA-binding transcriptional dual regulator TyrR

Activated targets (2):
- mtr (b3161), tryptohan / indole:H+ symporter Mtr: strong evidence
- folA (b0048), dihydrofolate reductase: strong evidence

Repressed targets (9):
- aroP (b0112), aromatic amino acid:H+ symporter AroP: strong evidence
- tyrR (b1323), TyrR DNA-binding transcriptional dual regulator: weak evidence
- tyrB (b4054), TyrB: strong evidence
- tyrA (b2600), TyrA: strong evidence
- aroF (b2601), AroF: strong evidence
- aroG (b0754), AroG: strong evidence
- aroL (b0388), shikimate kinase II: strong evidence
- aroM (b0390), conserved protein: strong evidence
- yaiA (b0389), predicted protein: strong evidence

Targets with both effects (1):
- tyrP (b1907), tyrosine:H+ symporter TyrP: strong evidence
